Curated chemical-gene interactions, Comparative Toxicogenomics Database
Organism: Sus scrofa

Interactions in context:
- Resveratrol inhibits the reaction [the compound results in increased activity of MMP2 protein] (PMID 23890407)
- the compound results in increased expression of and results in increased activity of MMP2 protein (PMID 23890407)

Effects on cell and tissue processes:
- the compound results in increased inflammatory response (PMID 23890407)
- Resveratrol inhibits the reaction [the compound results in increased positive regulation of protein catabolic process], in Heart (PMID 23890407)
- the compound results in increased positive regulation of protein catabolic process, in Heart (PMID 23890407)
- the compound results in increased response to oxidative stress (PMID 23890407)

Compound: Tobacco Smoke Pollution (MeSH D014028)
